MNXR158139: Heptosyltransferase I LPS core synthesis

Reaction: Heptosyl kdo2 lipidA from pseudomonas (MNXM1093188) + ADP (MNXM40333) = KDO 2 lipid A hydroxilated (MNXM1093287) + ADP-L-glycero-beta-D-manno-heptose (MNXM1108522)
Not balanced or not checked.
Compounds:
- Heptosyl kdo2 lipidA from pseudomonas (MNXM1093188; biggM:hlipa_kt)
- ADP (MNXM40333; chebi:456216), C10H12N5O10P2, charge -3, SMILES NC1=NC=NC2=C1N=CN2[C@@H]1O[C@H](COP(=O)([O-])OP(=O)([O-])[O-])[C@@H](O)[C@H]1O
- KDO 2 lipid A hydroxilated (MNXM1093287; biggM:lipa_oh)
- ADP-L-glycero-beta-D-manno-heptose (MNXM1108522; chebi:61506), C17H25N5O16P2, charge -2, SMILES NC1=C2N=CN([C@@H]3O[C@H](COP(=O)([O-])OP(=O)([O-])O[C@@H]4O[C@H]([C@@H](O)CO)[C@@H](O)[C@H](O)[C@@H]4O)[C@@H](O)[C@H]3O)C2=NC=N1

The same reaction in each source database:
- BiGG HEPT1_kt (Heptosyltransferase I LPS core synthesis): ADP C10H12N5O10P2 + H+ + Heptosyl kdo2 lipidA from pseudomonas = ADP-L-glycero-D-manno-heptose + KDO 2  lipid  A  hydroxilated
